A KEGG ortholog group

Reactions catalysed:
* Glycine + Tetrahydrofolate + NAD+ <=> 5,10-Methylenetetrahydrofolate + Ammonia + CO2 + NADH + H+ (R01221)
* Glycine + Lipoylprotein <=> [Protein]-S8-aminomethyldihydrolipoyllysine + CO2 (R03425)

Pathways:
* Glycine, serine and threonine metabolism (map00260)
* Glyoxylate and dicarboxylate metabolism (map00630)
* One carbon pool by folate (map00670)
* Lipoic acid metabolism (map00785)
* Metabolic pathways (map01100)
* Biosynthesis of secondary metabolites (map01110)
* Carbon metabolism (map01200)

Modules:
* Glycine cleavage system (M00621)

Functional classification:
* Enzymes > 1. Oxidoreductases > 1.4  Acting on the CH-NH2 group of donors > 1.4.4  With a disulfide as acceptor > 1.4.4.2  glycine dehydrogenase (aminomethyl-transferring)

This ortholog is glycine cleavage system P protein (glycine dehydrogenase) subunit 1.
KEGG ortholog K00282
Symbol: gcvPA
EC: 1.4.4.2

Genes in model organisms:
* Bacillus subtilis subsp. subtilis 168: gcvPA

Cross-references:
* COG: COG0403
* GO: 0004375
